Category: folate
Organism: Homo sapiens
Source: HPMR, functional category of intercellular communication
Parent category: receptor

Members (2):
1. FOLR2, FOLR3